Schematic representation of PLT-Exo containing miR-25-3p in ApoE−/− mouse models of atherosclerosis
Platelet-Derived Exosomal MicroRNA-25-3p Inhibits Coronary Vascular Endothelial Cell Inflammation Through Adam10 via the NF-κB Signaling Pathway in ApoE−/− Mice. Ye Yao, et al. Front Immunol. 2019;10:2205. PMC6783608, Figure 10

Schematic representation of PLT-Exo containing miR-25-3p in ApoE−/− mouse models of atherosclerosis. Exosomes derived from platelets containing over-expressed miR-25-3p reduce CVEC inflammation induced by ox-LDL through downregulating the Adam10-mediated NF-κB signaling pathway, as reflected with suppressed levels of IL-1β, IL-6, and TNF-α.

Candidate Homo sapiens genes, from OCR of the figure and alias matching: TNF, IL6, IL1B, ADAM10
